SRSF9: innate immunity interactions
Curated in InnateDB. Organism: Homo sapiens.

- EEB physically associates with SRSF9 (physical association). anti bait coimmunoprecipitation, epithelial cell, prostate gland, PMID 24457600
- RNF2 (RING1B) physically associates with SRSF9 (physical association). anti bait coimmunoprecipitation, epithelial cell, prostate gland, PMID 24457600